MNXR163302: Dagpf160180tg

Reaction: Diacylglycerol(plasmodium,C16:0,C18:0) [side 1] = Diacylglycerol(plasmodium,C16:0,C18:0) [side 2]
Mass and charge balanced. Transport between compartments.
Compounds:
- Diacylglycerol(plasmodium,C16:0,C18:0) (MNXM1092764; biggM:dag_pf_16_0_18_0)

The same reaction in each source database:
- BiGG dag_pf_16_0_18_0tg (Dagpf160180tg): Diacylglycerol(plasmodium,C16:0,C18:0) [Golgi] = Diacylglycerol(plasmodium,C16:0,C18:0) [cytosol]
